Automatic matches of the figure's words to Homo sapiens gene names (unchecked): CCR5, MTOR, CCL3, CCL4, CCL5

Caption: Intracellular signaling pathways mediated by CCR5. Binding of CCR5 ligands (principally CCL3, CCL4, and CCL5) to the CCR5 receptor activates several heterotrimeric G proteins, whose distinct subunits subsequently initiate specific signaling cascades: (1) Gαq stimulates PLC-β, leading to the activation of CaMK and PKC; (2) Gαi inhibits adenylate cyclase, thereby reducing intracellular cAMP levels; (3) the Gβγ subunit activates PI3K-γ/β, which subsequently triggers PKB and the mTOR pathway. Abbreviations: CCR5 (C-C chemokine receptor type 5), CCL3 (chemokine -C-C motif- ligand 3), CCL4 (chemokine -C-C motif- ligand 4), CCL5 (chemokine -C-C motif- ligand 5), Gαq (G protein alpha q subunit), Gαi (G protein alpha i subunit), PLC-β (phospholipase C beta), CaMK (Ca2+/calmodulin-dependent protein kinase), PKC (protein kinase C), cAMP (cyclic adenosine monophosphate), PI3K-γ (phosphatidylinositol 3-kinase gamma), PI3K-β (phosphatidylinositol 3-kinase beta), PKB (protein kinase B), and mTOR (mammalian target of rapamycin)
Paper: The Role of the CCR5 Receptor in Neuropathic Pain Modulation: Current Insights and Therapeutic Implications. Mario García-Domínguez, et al. Biomedicines. 2025 Nov;13(11). PMC12650753, F1
Pathway figure: Intracellular signaling pathways mediated by CCR5
